trienylfuranol A, sporothriolide, dihydrosporothriolide, deoxysporothric acid and 4 more biosynthetic gene cluster from Hypomontagnella monticulosa (MIBiG BGC0002262)

Organism: Hypomontagnella monticulosa (NCBI taxon 2487000)
Biosynthetic class: PKS
Locus: MT889334.1
Annotation: completeness unknown, quality questionable.

Compounds
- trienylfuranol A
- sporothriolide: SMILES CCCCCC[C@@H]1[C@H]2[C@H](C(=C)C(=O)O2)C(=O)O1; database ids npatlas:NPA017246, pubchem:10944473
- dihydrosporothriolide: SMILES CCCCCC[C@@H]1[C@H]2[C@H]([C@H](C(=O)O2)C)C(=O)O1; database ids pubchem:10444311
- deoxysporothric acid: SMILES CCCCCC[C@@H]1C[C@@H](C(=O)O1)C(=C)C(=O)O; database ids pubchem:139589830
- dihydroisosporothric acid: SMILES C[C@@H]1[C@H](C(O)=O)[C@]([H])([C@H](O)CCCCCC)OC1=O
- sporothric acid: SMILES C=C(C(O)=O)[C@H]1[C@H]([C@H](OC1=O)CCCCCC)O
- isosporothric acid: SMILES CC1=C(C(O)=O)[C@]([H])([C@H](O)CCCCCC)OC1=O
- sporochartine B: SMILES O=C1O[C@@]([C@@H]2[C@]13[C@H](CC[C@H]4[C@@H](O)C[C@@H](C)O4)C=CCC3)([H])[C@@H](CCCCCC)OC2=O

Genes, in cluster order
- HMg6350.t1 (QOV03398.1; 319 aa, - strand): hypothetical protein
- spoC (QOV03401.1; 508 aa, + strand): SpoC. predicted role: transport
- spoD (QOV03402.1; 819 aa, - strand): SpoD
- spofasA (QOV03403.1; 1619 aa, - strand): SpofasA. predicted role: biosynthetic, additional; domain order PKS_KS(Iterative-KS)
- spoE (QOV03404.1; 460 aa, + strand): SpoE
- spoF (QOV03405.1; 493 aa, + strand): SpoF. predicted role: transport
- spoG (QOV03412.1; 373 aa, - strand): SpoG. predicted role: biosynthetic, additional; domain order TauD
- spoH (QOV03406.1; 443 aa, + strand): SpoH
- spoI (QOV03407.1; 184 aa, + strand): SpoI
- spoJ (QOV03408.1; 441 aa, - strand): SpoJ
- spoK (QOV03409.1; 508 aa, + strand): SpoK
- spoL (QOV03410.1; 491 aa, - strand): SpoL
- spofasB (QOV03397.1; 2060 aa, + strand): SpofasB. predicted role: biosynthetic, additional; domain order SAT - PKS_AT
- HMg6363.t1 (QOV03399.1; 408 aa, + strand): hypothetical protein
- HMg6364.t1 (QOV03400.1; 238 aa, + strand): hypothetical protein
- HMg6365.t1 (QOV03411.1; 516 aa, - strand): hypothetical protein

References: PMID 34123230